Pathway figure: De novo Transcriptome Analysis of Drought-Adapted Cluster Bean (Cultivar RGC-1025) Reveals the Wax Regulatory Genes Involved in Drought Resistance
Paper: De novo Transcriptome Analysis of Drought-Adapted Cluster Bean (Cultivar RGC-1025) Reveals the Wax Regulatory Genes Involved in Drought Resistance. B. Manohara Reddy, et al. Front Plant Sci. 2022;13:868142. PMC9274130, F8

Caption: Upregulated genes involved in Wax biosynthesis pathway.
